Possible Homo sapiens genes, matched automatically to the figure's text: BRAF, MTOR, ICMT, RCE1

Caption: KRAS pathway biology. ∗, incorporation of Ras to the inner cell membrane; ∗∗, posttranslational folding of KRAS.Abbreviations: GAP, GTPase-activating protein; GDP, guanosine diphosphate; GEF, guanine nucleotide exchange factor, GTP, guanosine triphosphate; ICMT, isorenylcysteine carboxyl methyl transferase; RCE1, RAS-converting enzyme 1.
Paper: Targeting the KRAS Pathway in Non-Small Cell Lung Cancer. Pascale Tomasini, et al. Oncologist. 2016 Dec;21(12):1450-1460. PMC5153335, F1
Pathway figure: KRAS pathway biology
